Ortholog: UDP-N-acetylbacillosamine transaminase
KEGG ortholog K24302
Symbol: lea2
EC: 2.6.1.34

## Reactions catalysed
* UDP-2-acetamido-4-amino-2,4,6-trideoxy-alpha-D-glucose + 2-Oxoglutarate <=> UDP-2-acetamido-4-dehydro-2,6-dideoxyglucose + L-Glutamate (R04529)

## Pathways
* O-Antigen nucleotide sugar biosynthesis (map00541)
* Metabolic pathways (map01100)
* Biosynthesis of nucleotide sugars (map01250)

## Functional classification
* Enzymes > 2. Transferases > 2.6  Transferring nitrogenous groups > 2.6.1  Transaminases > 2.6.1.34  UDP-N-acetylbacillosamine transaminase

## Cross-references
* COG: COG0399

## References
* Li X et al. Structural and genetic characterization of the O-antigen of Escherichia coli O161 containing a derivative of a higher acidic diamino sugar, legionaminic acid. Carbohydr Res 345:1581-7 (2010) doi:10.1016/j.carres.2010.04.008
* McDonald ND et al. Structural and functional characterization of a modified legionaminic acid involved in glycosylation of a bacterial lipopolysaccharide. J Biol Chem 293:19113-19126 (2018) doi:10.1074/jbc.RA118.004966
